Curated chemical-gene interactions, Comparative Toxicogenomics Database
Organism: Caenorhabditis elegans

The compound results in increased activity of promoter:
- cyp-34A9, daf-16, gst-4, hsp-16.1, hsp-16.2, mtl-1, sod-1 (PMID 22037694)

Interactions in context:
- HALY-1 protein mutant form results in decreased susceptibility to the compound (PMID 21455490)

Compound: Nickel (MeSH D009532)
